MNXR201500: 6-deoxy-6-sulfo-D-glucopyranose isomerase (2-epimerizing)

Reaction: 6-sulfo-D-rhamnose (MNXM1376891) = 6-sulfo-beta-D-quinovose (MNXM746915)
Mass and charge balanced.
Compounds:
- 6-sulfo-D-rhamnose (MNXM1376891; chebi:190019), C6H11O8S, charge -1, SMILES O=S(=O)([O-])C[C@H]1OC(O)[C@@H](O)[C@@H](O)[C@@H]1O
- 6-sulfo-beta-D-quinovose (MNXM746915; chebi:142957), C6H11O8S, charge -1, SMILES O=S(=O)([O-])C[C@H]1O[C@@H](O)[C@H](O)[C@@H](O)[C@@H]1O
EC numbers: 5.3.1.31 (sulfoquinovose isomerase)

The same reaction in each source database:
- KEGG R12996 (6-deoxy-6-sulfo-D-glucopyranose isomerase (2-epimerizing); 6-sulfo-beta-D-quinovose isomerase (2-epimerizing)): 6-Sulfo-beta-D-quinovose <=> C22507
- MetaCyc RXN-22968: 6-sulfo-beta-D-quinovose => 6-sulfo-D-rhamnose
- Rhea 70707: 6-sulfo-beta-D-quinovose = 6-sulfo-D-rhamnose
